Homocysteine S-methyltransferase (mmuM, b0261, UniProt Q47690); also called S-methylmethionine:homocysteine methyltransferase

Organism: Escherichia coli K-12 MG1655
EC: 2.1.1.10
General function: Involved in homocysteine S-methyltransferase activity
Specific function: Catalyzes methyl transfer from S-methylmethionine or S- adenosylmethionine (less efficient) to homocysteine, selenohomocysteine and less efficiently selenocysteine

Reactions:
Homocysteine + S-Methylmethionine <=> 2 L-Methionine + Hydrogen ion

Metabolites:
Homocysteine; Hydrogen ion; L-Homocysteine; L-Methionine; S-Adenosylhomocysteine; S-Adenosylmethionine; S-Methylmethionine

Gene Ontology:
Function: catalytic activity; homocysteine S-methyltransferase activity; methyltransferase activity; S-methyltransferase activity; transferase activity; transferase activity, transferring one-carbon groups

References:
PMID 9278503, PMID 16738553, PMID 10026151, PMID 9882684